CHUK: innate immunity interactions
Curated in InnateDB. Organism: Homo sapiens.

RELA physically associates with CHUK promoter (physical association; CHUK DNA). chromatin immunoprecipitation assay, epithelial cell, intestinal epithelium, PMID 24129565
SASH1 physically associates with CHUK (IKKA) (physical association; CHUK DNA). coimmunoprecipitation, epithelial cell, embryonic kidney cell line, PMID 23776175
SASH1 physically associates with CHUK (IKKα) (physical association; CHUK DNA). coimmunoprecipitation, epithelial cell, embryonic kidney cell line, PMID 23776175
TNFRSF1A physically associates with CHUK (IKK1) (physical association; CHUK DNA). coimmunoprecipitation, monocyte, histiocytic lymphoma cell, PMID 23815148